Toluene degradation in Ectopseudomonas mendocina (Pseudomonas mendocina)

Class: Xenobiotic degradation

Member: Toluene-4-monooxygenase system, hydroxylase component subunit alpha, gene tmoA, UniProt Q00456, EC 1.14.13.236
  toluene + NADH + O2 + H(+) = 4-methylphenol + NAD(+) + H2O [RHEA:41380] PMID:15240250, PMID:19290655, PMID:19705873, PMID:2019563
  Cofactors: Fe(2+)
  Regulation: Inhibited by Zn(2+) and Cu(2+).
  Evidence for the pathway: curator inference (PMID:15240250)
Member: Toluene-4-monooxygenase system, hydroxylase component subunit gamma, gene tmoB, UniProt Q00457, EC 1.14.13.236
  toluene + NADH + O2 + H(+) = 4-methylphenol + NAD(+) + H2O [RHEA:41380] PMID:15240250, PMID:19290655, PMID:19705873, PMID:2019563
  Regulation: Inhibited by Zn(2+) and Cu(2+).
  Function: Component of the toluene-4-monooxygenase multicomponent enzyme system which catalyzes the O2- and NADH-dependent hydroxylation of toluene to form p-cresol (PubMed:15240250, PubMed:1885512, PubMed:19290655, PubMed:19705873, PubMed:2019563). Also able to convert benzene to phenol, catechol, and 1,2,3-trihydroxybenzene by successive hydroxylations (PubMed:15240250).
  Evidence for the pathway: curator inference (PMID:15240250)
Member: Toluene-4-monooxygenase system, ferredoxin component, gene tmoC, UniProt Q00458
  Cofactors: [2Fe-2S] cluster
  Function: Ferredoxin component of the toluene-4-monooxygenase multicomponent enzyme system which catalyzes the O2- and NADH-dependent hydroxylation of toluene to form p-cresol (PubMed:15240250, PubMed:1885512). Functions as an intermediate electron transfer protein (PubMed:15240250).
  Evidence for the pathway: curator inference (PMID:15240250)
Member: Toluene-4-monooxygenase system, effector component, gene tmoD, UniProt Q00459
  Function: Effector component of the toluene-4-monooxygenase multicomponent enzyme system which catalyzes the O2- and NADH-dependent hydroxylation of toluene to form p-cresol (PubMed:11297417, PubMed:15240250, PubMed:15882052, PubMed:1885512, PubMed:19033467). Required for optimal efficiency and specificity of the holoenzyme (PubMed:15882052, PubMed:19033467).
  Evidence for the pathway: curator inference (PMID:15240250)
Member: Toluene-4-monooxygenase system, hydroxylase component subunit beta, gene tmoE, UniProt Q00460, EC 1.14.13.236
  toluene + NADH + O2 + H(+) = 4-methylphenol + NAD(+) + H2O [RHEA:41380] PMID:15240250, PMID:19290655, PMID:19705873, PMID:2019563
  Regulation: Inhibited by Zn(2+) and Cu(2+).
  Function: Component of the toluene-4-monooxygenase multicomponent enzyme system which catalyzes the O2- and NADH-dependent hydroxylation of toluene to form p-cresol (PubMed:15240250, PubMed:1885512, PubMed:19290655, PubMed:19705873, PubMed:2019563). Also able to convert benzene to phenol, catechol, and 1,2,3-trihydroxybenzene by successive hydroxylations (PubMed:15240250).
  Evidence for the pathway: curator inference (PMID:15240250)
Member: Toluene-4-monooxygenase system, ferredoxin--NAD(+) reductase component, gene tmoF, UniProt Q03304, EC 1.18.1.3
  2 reduced [2Fe-2S]-[ferredoxin] + NAD(+) + H(+) = 2 oxidized [2Fe-2S]-[ferredoxin] + NADH [RHEA:16521] PMID:17964805
  Cofactors: FAD, [2Fe-2S] cluster
  Evidence for the pathway: curator inference (PMID:15240250)
